Automatic matches of the figure's words to Homo sapiens gene names (unchecked): PCLAF, PGD, PHGDH, EDA, CEACAM5, CEACAM3, PSG2

Caption: Clustering analysis and metabolic pathway mapping of lipid mediators in lung and plasma. (a) Clustering analysis in lung. A–D show specific clusters of lipid mediators that were altered by maoto (MT) relative to IVI. (b) Pathway mapping of lipid mediators in lung. Log2 fold changes (log2FC) in detected lipid mediators for IVI/NI (left column) and IVI + MT/IVI (right column) were mapped on the metabolic pathway. The percentage of increased or decreased lipid mediators for IVI/NI and IVI + MT/IVI is summarized in the table. (c) Clustering analysis in plasma. A–D show the specific cluster of lipid mediators that were altered by MT relative to IVI. (d) Pathway mapping of lipid mediators in plasma. The log2FC in detected lipid mediators for IVI/NI (left column) and IVI + MT/IVI (right column) were mapped on the metabolic pathway. To show the related pathway of specialized pro-resolving mediators (SPMs), undetected SPMs were included on the pathway as hexagons. The percentage of increased or decreased lipid mediators for IVI/NI and IVI + MT/IVI is summarized in the table. For clustering analysis, the data were normalized and standardized by autoscale for metabolites. Euclidean distance was used for the distance measure, and Ward’s method was used for the clustering algorithm. *P < 0.05, **P < 0.01 versus IVI. ##P < 0.01 versus NI. *P < 0.05, **P < 0.01 versus IVI. #P < 0.05, ##P < 0.01 versus NI.
Paper: Effects of maoto (ma-huang-tang) on host lipid mediator and transcriptome signature in influenza virus infection. Akinori Nishi, et al. Sci Rep. 2021;11:4232. PMC7896050, F2a
Pathway figure: Maoto (ma-huang-tang) on host lipid mediator and transcriptome signature in influenza virus infection
